CBR3 (carbonyl reductase 3)
Signalling relations curated in SPIKE. Organism: Homo sapiens.

Interacts with: ARIH2 (IP) [PMID 16169070]; SGK1 (Y2H) [PMID 17145710]; RAB35 (IP) [PMID 16169070]